Relations of Homo sapiens CSNK1G2 in INOH, through Pathway Commons
Pathway Commons derived these pairs by rule from the database's reactions. Any PMIDs belong to those reactions, and may not test the pair. Where INOH names a whole class, such as kinases, every member is listed, tested or not.

CSNK1G2 changes the state of AKT1 [PMID 13678960, 15996891, 16303314]; AKT2 [PMID 13678960, 15996891, 16303314]; AKT3 [PMID 13678960, 15996891, 16303314].
CSNK1G2 controls phosphorylation of AKT1 [PMID 15996891, 16303314]; AKT2 [PMID 15996891, 16303314]; AKT3 [PMID 15996891, 16303314].